pathway: Membrane Transport

ModelSEED model template for fungi. Each reaction is followed by the functional roles that bring it into a model.

H2O + Choline sulfate => Sulfate + H+ + Choline (rxn00756; conditional)
  requires: Choline-sulfatase (EC 3.1.6.6)
Phosphoenolpyruvate [inside] + TRHL [outside] <=> Pyruvate [inside] + Trehalose 6-phosphate [inside] (rxn02005; conditional)
  requires: PTS system, trehalose-specific IIC component (EC 2.7.1.69) AND Phosphoenolpyruvate-protein phosphotransferase of PTS system (EC 2.7.3.9) AND Phosphocarrier protein of PTS system AND PTS system, trehalose-specific IIB component (EC 2.7.1.69)
Phosphoenolpyruvate [inside] + GLUM [outside] <=> Pyruvate [inside] + D-Glucosamine phosphate [inside] (rxn05569; conditional)
  requires: Phosphoenolpyruvate-protein phosphotransferase of PTS system (EC 2.7.3.9) AND Phosphocarrier protein of PTS system
Phosphoenolpyruvate [inside] + Sucrose [outside] <=> Pyruvate [inside] + 6-Phosphosucrose [inside] (rxn05655; conditional)
  requires: PTS system, sucrose-specific IIB component (EC 2.7.1.69) AND PTS system, sucrose-specific IIC component (EC 2.7.1.69) AND Phosphoenolpyruvate-protein phosphotransferase of PTS system (EC 2.7.3.9) AND Phosphocarrier protein of PTS system
D-Glucose [outside] + Phosphoenolpyruvate [inside] => Pyruvate [inside] + D-glucose-6-phosphate [inside] (rxn05226; conditional)
  requires: (PTS system, glucose-specific IIC component (EC 2.7.1.69) AND Phosphoenolpyruvate-protein phosphotransferase of PTS system (EC 2.7.3.9) AND Phosphocarrier protein of PTS system AND PTS system, glucose-specific IIB component (EC 2.7.1.69) AND PTS system, glucose-specific IIA component (EC 2.7.1.69)) OR (PTS system, maltose and glucose-specific IIB component (EC 2.7.1.69) AND PTS system, maltose and glucose-specific IIC component (EC 2.7.1.69)) OR (PTS system, glucose-specific IIC component (EC 2.7.1.69) AND PTS system, glucose-specific IIB component (EC 2.7.1.69) AND PTS system, glucose-specific IIA component (EC 2.7.1.69))
Phosphoenolpyruvate [inside] + D-Fructose [outside] <=> Pyruvate [inside] + D-fructose-1-phosphate [inside] (rxn05560; conditional)
  requires: (PTS system, fructose-specific IIC component (EC 2.7.1.69) AND Phosphoenolpyruvate-protein phosphotransferase of PTS system (EC 2.7.3.9) AND Phosphocarrier protein of PTS system AND PTS system, fructose-specific IIA component (EC 2.7.1.69) AND PTS system, fructose-specific IIB component (EC 2.7.1.69)) OR PTS system, fructose-specific IID component (EC 2.7.1.69)
Phosphoenolpyruvate [inside] + Maltose [outside] <=> Pyruvate [inside] + maltose-6-phosphate [inside] (rxn05607; conditional)
  requires: Maltoporin (maltose/maltodextrin high-affinity receptor, phage lambda receptor protein) OR (PTS system, maltose and glucose-specific IIB component (EC 2.7.1.69) AND Phosphoenolpyruvate-protein phosphotransferase of PTS system (EC 2.7.3.9) AND Phosphocarrier protein of PTS system AND PTS system, maltose and glucose-specific IIC component (EC 2.7.1.69))
Phosphoenolpyruvate [inside] + D-Mannose [outside] <=> Pyruvate [inside] + D-mannose-6-phosphate [inside] (rxn05610; conditional)
  requires: PTS system, mannose-specific IID component (EC 2.7.1.69) OR (PTS system, mannose-specific IIC component (EC 2.7.1.69) AND Phosphoenolpyruvate-protein phosphotransferase of PTS system (EC 2.7.3.9) AND PTS system, mannose-specific IIB component (EC 2.7.1.69) AND Phosphocarrier protein of PTS system AND PTS system, mannose-specific IIA component (EC 2.7.1.69))
H2O + NAD + Formylmethanofuran => NADH + CO2 + Methanofuran (rxn11938; conditional)
  requires: (Formylmethanofuran dehydrogenase (tungsten) subunit C (EC 1.2.99.5) AND Formylmethanofuran dehydrogenase (tungsten) subunit D (EC 1.2.99.5)) OR (Formylmethanofuran dehydrogenase subunit B (EC 1.2.99.5) AND Formylmethanofuran dehydrogenase subunit D (EC 1.2.99.5) AND Formylmethanofuran dehydrogenase subunit C (EC 1.2.99.5) AND Formylmethanofuran dehydrogenase subunit A (EC 1.2.99.5)) OR (Formylmethanofuran dehydrogenase (molybdenum) subunit D (EC 1.2.99.5) AND Formylmethanofuran dehydrogenase (molybdenum) subunit B (EC 1.2.99.5) AND Formylmethanofuran dehydrogenase (molybdenum) subunit C (EC 1.2.99.5))
H2O [inside] + ATP [inside] + L-Glutamate [outside] => ADP [inside] + Phosphate [inside] + L-Glutamate [inside] + H+ [inside] (rxn05146; conditional)
  requires: (Glutamate Aspartate transport ATP-binding protein gltL (TC 3.A.1.3.4) AND Glutamate Aspartate transport system permease protein gltK (TC 3.A.1.3.4) AND Glutamate Aspartate transport system permease protein gltJ (TC 3.A.1.3.4) AND Glutamate Aspartate periplasmic binding protein precursor gltI (TC 3.A.1.3.4)) OR Glutamate ABC transporter, periplasmic glutamine-binding protein
H2O [inside] + ATP [inside] + Mn2+ [outside] => ADP [inside] + Phosphate [inside] + Mn2+ [inside] + H+ [inside] (rxn05149; conditional)
  requires: Manganese ABC transporter, ATP-binding protein SitB AND Manganese ABC transporter, inner membrane permease protein SitD AND Manganese ABC transporter, periplasmic-binding protein SitA AND Manganese ABC transporter, inner membrane permease protein SitC
Mn2+ [outside] + H+ [outside] => Mn2+ [inside] + H+ [inside] (rxn05618; conditional)
  requires: Manganese transport protein MntH
H2O [inside] + ATP [inside] + L-Aspartate [outside] => ADP [inside] + Phosphate [inside] + L-Aspartate [inside] + H+ [inside] (rxn05152; conditional)
  requires: Glutamate Aspartate transport ATP-binding protein gltL (TC 3.A.1.3.4) AND Glutamate Aspartate transport system permease protein gltK (TC 3.A.1.3.4) AND Glutamate Aspartate transport system permease protein gltJ (TC 3.A.1.3.4) AND Glutamate Aspartate periplasmic binding protein precursor gltI (TC 3.A.1.3.4)
H2O [inside] + ATP [inside] + L-Glutamine [outside] => ADP [inside] + Phosphate [inside] + L-Glutamine [inside] + H+ [inside] (rxn05155; conditional)
  requires: (Glutamine ABC transporter, periplasmic glutamine-binding protein (TC 3.A.1.3.2) AND Glutamine transport system permease protein glnP (TC 3.A.1.3.2) AND Glutamine transport ATP-binding protein glnQ (TC 3.A.1.3.2)) OR Glutamine ABC transporter, ATP-binding protein GlnQ
H2O [inside] + ATP [inside] + L-Leucine [outside] => ADP [inside] + Phosphate [inside] + H+ [inside] + L-Leucine [inside] (rxn05161; conditional)
  requires: Branched-chain amino acid transport ATP-binding protein livF (TC 3.A.1.4.1) OR Branched-chain amino acid ABC transporter, amino acid-binding protein (TC 3.A.1.4.1) OR Branched-chain amino acid transport system permease protein livM (TC 3.A.1.4.1) OR Branched-chain amino acid transport ATP-binding protein livG (TC 3.A.1.4.1) OR High-affinity branched-chain amino acid transport system permease protein LivH (TC 3.A.1.4.1) OR High-affinity leucine-specific transport system, periplasmic binding protein livK (TC 3.A.1.4.1)
H2O [inside] + ATP [inside] + L-Proline [outside] => ADP [inside] + Phosphate [inside] + H+ [inside] + L-Proline [inside] (rxn05165; conditional)
  requires: L-proline glycine betaine ABC transport system permease protein ProV (TC 3.A.1.12.1) OR L-proline glycine betaine binding ABC transporter protein proX (TC 3.A.1.12.1)
H2O [inside] + ATP [inside] + L-Valine [outside] => ADP [inside] + Phosphate [inside] + H+ [inside] + L-Valine [inside] (rxn05168; conditional)
  requires: Branched-chain amino acid transport ATP-binding protein livF (TC 3.A.1.4.1) OR Branched-chain amino acid ABC transporter, amino acid-binding protein (TC 3.A.1.4.1) OR Branched-chain amino acid transport system permease protein livM (TC 3.A.1.4.1) OR Branched-chain amino acid transport ATP-binding protein livG (TC 3.A.1.4.1) OR High-affinity branched-chain amino acid transport system permease protein LivH (TC 3.A.1.4.1)
H2O [inside] + ATP [inside] + Thiamin [outside] => ADP [inside] + Phosphate [inside] + H+ [inside] + Thiamin [inside] (rxn05177; conditional)
  requires: (Thiamin ABC transporter, transmembrane component AND Thiamin ABC transporter, ATPase component AND Thiamin ABC transporter, substrate-binding component) OR (Transmembrane component YkoC of energizing module of thiamin-regulated ECF transporter for HydroxyMethylPyrimidine AND Additional substrate-binding component of thiamin-regulated ECF transporter for HydroxyMethylPyrimidine AND Duplicated ATPase component YkoD of energizing module of thiamin-regulated ECF transporter for HydroxyMethylPyrimidine)
H2O [inside] + ATP [inside] + L-Isoleucine [outside] => ADP [inside] + Phosphate [inside] + H+ [inside] + L-Isoleucine [inside] (rxn05179; conditional)
  requires: Branched-chain amino acid transport ATP-binding protein livF (TC 3.A.1.4.1) OR Branched-chain amino acid ABC transporter, amino acid-binding protein (TC 3.A.1.4.1) OR Branched-chain amino acid transport system permease protein livM (TC 3.A.1.4.1) OR Branched-chain amino acid transport ATP-binding protein livG (TC 3.A.1.4.1) OR High-affinity branched-chain amino acid transport system permease protein LivH (TC 3.A.1.4.1)
H2O [inside] + ATP [inside] + BET [outside] => ADP [inside] + Phosphate [inside] + H+ [inside] + BET [inside] (rxn05181; conditional)
  requires: (Glycine betaine ABC transport system, permease protein OpuAB AND Glycine betaine ABC transport system, glycine betaine-binding protein OpuAC AND Glycine betaine ABC transport system, ATP-binding protein OpuAA (EC 3.6.3.32)) OR L-proline glycine betaine ABC transport system permease protein ProV (TC 3.A.1.12.1) OR L-proline glycine betaine binding ABC transporter protein proX (TC 3.A.1.12.1) OR Glycine betaine ABC transport system, ATP-binding protein OpuAA (EC 3.6.3.32) OR Glycine betaine ABC transport system permease protein
H2O [inside] + ATP [inside] + Ferrichrome [outside] => ADP [inside] + Phosphate [inside] + H+ [inside] + Ferrichrome [inside] (rxn05188; conditional)
  requires: (Iron compound ABC uptake transporter substrate-binding protein AND Iron compound ABC uptake transporter ATP-binding protein AND Iron compound ABC uptake transporter permease protein) OR (Ferric hydroxamate ABC transporter (TC 3.A.1.14.3), permease component FhuB AND Ferrichrome transport system permease protein fhuG AND Ferric hydroxamate ABC transporter (TC 3.A.1.14.3), ATP-binding protein FhuC AND Ferric hydroxamate ABC transporter (TC 3.A.1.14.3), periplasmic substrate binding protein FhuD) OR (Heme ABC type transporter HtsABC, permease protein HtsC AND Heme ABC type transporter HtsABC, permease protein HtsB) OR Heme ABC type transporter HtsABC, heme-binding protein
H2O [inside] + ATP [inside] + Fe(III)dicitrate [outside] => ADP [inside] + Phosphate [inside] + H+ [inside] + Fe(III)dicitrate [inside] (rxn05189; conditional)
  requires: Iron(III) dicitrate transport system permease protein fecD (TC 3.A.1.14.1) AND Iron(III) dicitrate transport system, periplasmic iron-binding protein FecB (TC 3.A.1.14.1)
K+ [outside] <=> K+ [inside] (rxn05206; conditional)
  requires: Potassium efflux system KefA protein
Fe+3 [outside] => Fe+3 [inside] (rxn05292; conditional)
  requires: Ferrous iron transport periplasmic protein EfeO, contains peptidase-M75 domain and (frequently) cupredoxin-like domain AND Ferrous iron transport peroxidase EfeB
H2O [inside] + ATP [inside] + 2 Citrate [outside] + Fe+3 [outside] => ADP [inside] + Phosphate [inside] + H+ [inside] + 2 Citrate [inside] + Fe+3 [inside] (rxn05557; conditional)
  requires: Iron(III) dicitrate transport system, periplasmic iron-binding protein FecB (TC 3.A.1.14.1) OR Iron(III) dicitrate transport system permease protein fecD (TC 3.A.1.14.1) OR Iron(III) dicitrate transport ATP-binding protein FecE (TC 3.A.1.14.1)
H2O [inside] + ATP [inside] + ala-L-asp-L [outside] => ADP [inside] + Phosphate [inside] + H+ [inside] + ala-L-asp-L [inside] (rxn05533; conditional)
  requires: Oligopeptide transport ATP-binding protein oppF (TC 3.A.1.5.1) OR Oligopeptide transport system permease protein oppC (TC 3.A.1.5.1) OR Oligopeptide transport ATP-binding protein oppD (TC 3.A.1.5.1) OR Dipeptide-binding ABC transporter, periplasmic substrate-binding component (TC 3.A.1.5.2) OR Oligopeptide ABC transporter, periplasmic oligopeptide-binding protein oppA (TC 3.A.1.5.1)
H2O [inside] + ATP [inside] + gly-glu-L [outside] => ADP [inside] + Phosphate [inside] + H+ [inside] + gly-glu-L [inside] (rxn05534; conditional)
  requires: Oligopeptide transport ATP-binding protein oppF (TC 3.A.1.5.1) OR Oligopeptide transport system permease protein oppC (TC 3.A.1.5.1) OR Oligopeptide transport ATP-binding protein oppD (TC 3.A.1.5.1) OR Dipeptide-binding ABC transporter, periplasmic substrate-binding component (TC 3.A.1.5.2) OR Oligopeptide ABC transporter, periplasmic oligopeptide-binding protein oppA (TC 3.A.1.5.1)
H2O [inside] + ATP [inside] + Gly-Met [outside] => ADP [inside] + Phosphate [inside] + H+ [inside] + Gly-Met [inside] (rxn05535; conditional)
  requires: Oligopeptide transport ATP-binding protein oppF (TC 3.A.1.5.1) OR Oligopeptide transport system permease protein oppC (TC 3.A.1.5.1) OR Oligopeptide transport ATP-binding protein oppD (TC 3.A.1.5.1) OR Dipeptide-binding ABC transporter, periplasmic substrate-binding component (TC 3.A.1.5.2) OR Oligopeptide ABC transporter, periplasmic oligopeptide-binding protein oppA (TC 3.A.1.5.1)
H2O [inside] + ATP [inside] + met-L-ala-L [outside] => ADP [inside] + Phosphate [inside] + H+ [inside] + met-L-ala-L [inside] (rxn05536; conditional)
  requires: Oligopeptide transport ATP-binding protein oppF (TC 3.A.1.5.1) OR Oligopeptide transport system permease protein oppC (TC 3.A.1.5.1) OR Oligopeptide transport ATP-binding protein oppD (TC 3.A.1.5.1) OR Dipeptide-binding ABC transporter, periplasmic substrate-binding component (TC 3.A.1.5.2) OR Oligopeptide ABC transporter, periplasmic oligopeptide-binding protein oppA (TC 3.A.1.5.1)
H2O [inside] + ATP [inside] + gly-asp-L [outside] => ADP [inside] + Phosphate [inside] + H+ [inside] + gly-asp-L [inside] (rxn05537; conditional)
  requires: Oligopeptide transport ATP-binding protein oppF (TC 3.A.1.5.1) OR Oligopeptide transport system permease protein oppC (TC 3.A.1.5.1) OR Oligopeptide transport ATP-binding protein oppD (TC 3.A.1.5.1) OR Dipeptide-binding ABC transporter, periplasmic substrate-binding component (TC 3.A.1.5.2) OR Oligopeptide ABC transporter, periplasmic oligopeptide-binding protein oppA (TC 3.A.1.5.1)
H2O [inside] + ATP [inside] + gly-pro-L [outside] => ADP [inside] + Phosphate [inside] + H+ [inside] + gly-pro-L [inside] (rxn05538; conditional)
  requires: Oligopeptide transport ATP-binding protein oppF (TC 3.A.1.5.1) OR Oligopeptide transport system permease protein oppC (TC 3.A.1.5.1) OR Oligopeptide transport ATP-binding protein oppD (TC 3.A.1.5.1) OR Dipeptide-binding ABC transporter, periplasmic substrate-binding component (TC 3.A.1.5.2) OR Oligopeptide ABC transporter, periplasmic oligopeptide-binding protein oppA (TC 3.A.1.5.1)
H2O [inside] + ATP [inside] + Cys-Gly [outside] => ADP [inside] + Phosphate [inside] + H+ [inside] + Cys-Gly [inside] (rxn05539; conditional)
  requires: Oligopeptide transport ATP-binding protein oppF (TC 3.A.1.5.1) OR Oligopeptide transport system permease protein oppC (TC 3.A.1.5.1) OR Oligopeptide transport ATP-binding protein oppD (TC 3.A.1.5.1) OR Dipeptide-binding ABC transporter, periplasmic substrate-binding component (TC 3.A.1.5.2) OR Oligopeptide ABC transporter, periplasmic oligopeptide-binding protein oppA (TC 3.A.1.5.1)
H2O [inside] + ATP [inside] + Ala-Gln [outside] => ADP [inside] + Phosphate [inside] + H+ [inside] + Ala-Gln [inside] (rxn05540; conditional)
  requires: Oligopeptide transport ATP-binding protein oppF (TC 3.A.1.5.1) OR Oligopeptide transport system permease protein oppC (TC 3.A.1.5.1) OR Oligopeptide transport ATP-binding protein oppD (TC 3.A.1.5.1) OR Dipeptide-binding ABC transporter, periplasmic substrate-binding component (TC 3.A.1.5.2) OR Oligopeptide ABC transporter, periplasmic oligopeptide-binding protein oppA (TC 3.A.1.5.1)
H2O [inside] + ATP [inside] + ala-L-glu-L [outside] => ADP [inside] + Phosphate [inside] + H+ [inside] + ala-L-glu-L [inside] (rxn05541; conditional)
  requires: Oligopeptide transport ATP-binding protein oppF (TC 3.A.1.5.1) OR Oligopeptide transport system permease protein oppC (TC 3.A.1.5.1) OR Oligopeptide transport ATP-binding protein oppD (TC 3.A.1.5.1) OR Dipeptide-binding ABC transporter, periplasmic substrate-binding component (TC 3.A.1.5.2) OR Oligopeptide ABC transporter, periplasmic oligopeptide-binding protein oppA (TC 3.A.1.5.1)
H2O [inside] + ATP [inside] + L-alanylglycine [outside] => ADP [inside] + Phosphate [inside] + H+ [inside] + L-alanylglycine [inside] (rxn05542; conditional)
  requires: Oligopeptide transport ATP-binding protein oppF (TC 3.A.1.5.1) OR Oligopeptide transport system permease protein oppC (TC 3.A.1.5.1) OR Oligopeptide transport ATP-binding protein oppD (TC 3.A.1.5.1) OR Dipeptide-binding ABC transporter, periplasmic substrate-binding component (TC 3.A.1.5.2) OR Oligopeptide ABC transporter, periplasmic oligopeptide-binding protein oppA (TC 3.A.1.5.1)
H2O [inside] + ATP [inside] + Ala-His [outside] => ADP [inside] + Phosphate [inside] + H+ [inside] + Ala-His [inside] (rxn05543; conditional)
  requires: Oligopeptide transport ATP-binding protein oppF (TC 3.A.1.5.1) OR Oligopeptide transport system permease protein oppC (TC 3.A.1.5.1) OR Oligopeptide transport ATP-binding protein oppD (TC 3.A.1.5.1) OR Dipeptide-binding ABC transporter, periplasmic substrate-binding component (TC 3.A.1.5.2) OR Oligopeptide ABC transporter, periplasmic oligopeptide-binding protein oppA (TC 3.A.1.5.1)
H2O [inside] + ATP [inside] + Ala-Leu [outside] => ADP [inside] + Phosphate [inside] + H+ [inside] + Ala-Leu [inside] (rxn05544; conditional)
  requires: Oligopeptide transport ATP-binding protein oppF (TC 3.A.1.5.1) OR Oligopeptide transport system permease protein oppC (TC 3.A.1.5.1) OR Oligopeptide transport ATP-binding protein oppD (TC 3.A.1.5.1) OR Dipeptide-binding ABC transporter, periplasmic substrate-binding component (TC 3.A.1.5.2) OR Oligopeptide ABC transporter, periplasmic oligopeptide-binding protein oppA (TC 3.A.1.5.1)
H2O [inside] + ATP [inside] + ala-L-Thr-L [outside] => ADP [inside] + Phosphate [inside] + H+ [inside] + ala-L-Thr-L [inside] (rxn05545; conditional)
  requires: Oligopeptide transport ATP-binding protein oppF (TC 3.A.1.5.1) OR Oligopeptide transport system permease protein oppC (TC 3.A.1.5.1) OR Oligopeptide transport ATP-binding protein oppD (TC 3.A.1.5.1) OR Dipeptide-binding ABC transporter, periplasmic substrate-binding component (TC 3.A.1.5.2) OR Oligopeptide ABC transporter, periplasmic oligopeptide-binding protein oppA (TC 3.A.1.5.1)
H2O [inside] + ATP [inside] + gly-asn-L [outside] => ADP [inside] + Phosphate [inside] + H+ [inside] + gly-asn-L [inside] (rxn05546; conditional)
  requires: Oligopeptide transport ATP-binding protein oppF (TC 3.A.1.5.1) OR Oligopeptide transport system permease protein oppC (TC 3.A.1.5.1) OR Oligopeptide transport ATP-binding protein oppD (TC 3.A.1.5.1) OR Dipeptide-binding ABC transporter, periplasmic substrate-binding component (TC 3.A.1.5.2) OR Oligopeptide ABC transporter, periplasmic oligopeptide-binding protein oppA (TC 3.A.1.5.1)
H2O [inside] + ATP [inside] + Gly-Gln [outside] => ADP [inside] + Phosphate [inside] + H+ [inside] + Gly-Gln [inside] (rxn05547; conditional)
  requires: Oligopeptide transport ATP-binding protein oppF (TC 3.A.1.5.1) OR Oligopeptide transport system permease protein oppC (TC 3.A.1.5.1) OR Oligopeptide transport ATP-binding protein oppD (TC 3.A.1.5.1) OR Dipeptide-binding ABC transporter, periplasmic substrate-binding component (TC 3.A.1.5.2) OR Oligopeptide ABC transporter, periplasmic oligopeptide-binding protein oppA (TC 3.A.1.5.1)
H2O [inside] + ATP [inside] + Molybdate [outside] => ADP [inside] + Phosphate [inside] + H+ [inside] + Molybdate [inside] (rxn05619; conditional)
  requires: Predicted molybdate-responsive regulator YvgK in bacilli
H2O [inside] + ATP [inside] + Gly-Cys [outside] => ADP [inside] + Phosphate [inside] + H+ [inside] + Gly-Cys [inside] (rxn12848; conditional)
  requires: Oligopeptide transport ATP-binding protein oppF (TC 3.A.1.5.1) OR Oligopeptide transport system permease protein oppC (TC 3.A.1.5.1) OR Oligopeptide transport ATP-binding protein oppD (TC 3.A.1.5.1) OR Dipeptide-binding ABC transporter, periplasmic substrate-binding component (TC 3.A.1.5.2) OR Oligopeptide ABC transporter, periplasmic oligopeptide-binding protein oppA (TC 3.A.1.5.1)
H2O [inside] + ATP [inside] + Gly-Leu [outside] => ADP [inside] + Phosphate [inside] + H+ [inside] + Gly-Leu [inside] (rxn12849; conditional)
  requires: Oligopeptide transport ATP-binding protein oppF (TC 3.A.1.5.1) OR Oligopeptide transport system permease protein oppC (TC 3.A.1.5.1) OR Oligopeptide transport ATP-binding protein oppD (TC 3.A.1.5.1) OR Dipeptide-binding ABC transporter, periplasmic substrate-binding component (TC 3.A.1.5.2) OR Oligopeptide ABC transporter, periplasmic oligopeptide-binding protein oppA (TC 3.A.1.5.1)
H2O [inside] + ATP [inside] + Gly-Phe [outside] => ADP [inside] + Phosphate [inside] + H+ [inside] + Gly-Phe [inside] (rxn12850; conditional)
  requires: Oligopeptide transport ATP-binding protein oppF (TC 3.A.1.5.1) OR Oligopeptide transport system permease protein oppC (TC 3.A.1.5.1) OR Oligopeptide transport ATP-binding protein oppD (TC 3.A.1.5.1) OR Dipeptide-binding ABC transporter, periplasmic substrate-binding component (TC 3.A.1.5.2) OR Oligopeptide ABC transporter, periplasmic oligopeptide-binding protein oppA (TC 3.A.1.5.1)
H2O [inside] + ATP [inside] + Gly-Tyr [outside] => ADP [inside] + Phosphate [inside] + H+ [inside] + Gly-Tyr [inside] (rxn12851; conditional)
  requires: Oligopeptide transport ATP-binding protein oppF (TC 3.A.1.5.1) OR Oligopeptide transport system permease protein oppC (TC 3.A.1.5.1) OR Oligopeptide transport ATP-binding protein oppD (TC 3.A.1.5.1) OR Dipeptide-binding ABC transporter, periplasmic substrate-binding component (TC 3.A.1.5.2) OR Oligopeptide ABC transporter, periplasmic oligopeptide-binding protein oppA (TC 3.A.1.5.1)